FH535
Rattus norvegicus, Comparative Toxicogenomics Database, MeSH C575430

FH535 results in decreased expression of mRNA:
- Ccnd1, Lef1 (PMID 25381574)

Interactions in context:
- FH535 inhibits the reaction [WNT3A protein results in increased expression of CCND1 mRNA] (PMID 25381574)
- [FH535 co-treated with bisphenol A] results in decreased expression of LEF1 mRNA (PMID 25381574)
- FH535 inhibits the reaction [WNT3A protein results in increased expression of LEF1 mRNA] (PMID 25381574)
- WNT3A protein promotes the reaction [FH535 results in decreased expression of LEF1 mRNA] (PMID 25381574)

Effects on cell and tissue processes:
- FH535 results in increased negative regulation of cell population proliferation, in Neuroglia, Cell Line, Tumor (PMID 32668280)
